Curated chemical-gene interactions, Comparative Toxicogenomics Database
Organism: Mus musculus

Interactions in context:
- [the compound co-treated with Arecoline co-treated with 4-nitroquinolone-1-oxide] affects the localization of EGFR protein modified form (PMID 26464283)
- the compound inhibits the reaction [[Arecoline co-treated with 4-nitroquinolone-1-oxide] results in increased phosphorylation of EGFR protein] (PMID 26464283)
- [the compound co-treated with Arecoline co-treated with 4-nitroquinolone-1-oxide] affects the expression of FOS protein (PMID 26464283)
- [the compound co-treated with Arecoline co-treated with 4-nitroquinolone-1-oxide] affects the localization of FOS protein (PMID 26464283)
- Dinoprostone affects the reaction [[the compound co-treated with Arecoline co-treated with 4-nitroquinolone-1-oxide] affects the phosphorylation of MAPK1 protein] (PMID 26464283)
- [the compound co-treated with Arecoline co-treated with 4-nitroquinolone-1-oxide] affects the phosphorylation of MAPK1 protein (PMID 26464283)
- Dinoprostone affects the reaction [[the compound co-treated with Arecoline co-treated with 4-nitroquinolone-1-oxide] affects the phosphorylation of MAPK3 protein] (PMID 26464283)
- [the compound co-treated with Arecoline co-treated with 4-nitroquinolone-1-oxide] affects the phosphorylation of MAPK3 protein (PMID 26464283)
- Dinoprostone inhibits the reaction [the compound inhibits the reaction [[Arecoline co-treated with 4-nitroquinolone-1-oxide] results in increased expression of PTGS2 protein]] (PMID 26464283)
- the compound inhibits the reaction [[Arecoline co-treated with 4-nitroquinolone-1-oxide] results in increased expression of PTGS2 protein] (PMID 26464283)
- Tetradecanoylphorbol Acetate inhibits the reaction [the compound inhibits the reaction [[Arecoline co-treated with 4-nitroquinolone-1-oxide] results in increased expression of PTGS2 protein]] (PMID 26464283)

Effects on cell and tissue processes:
- [the compound co-treated with Arecoline co-treated with 4-nitroquinolone-1-oxide] affects apoptotic process, in Mouth, Tumor Cells, Cultured (PMID 26464283)
- the compound inhibits the reaction [[Arecoline co-treated with 4-nitroquinolone-1-oxide] results in increased cell population proliferation], in Mouth, Tumor Cells, Cultured (PMID 26464283)
- [the compound co-treated with Arecoline co-treated with 4-nitroquinolone-1-oxide] affects negative regulation of mitotic cell cycle, in Mouth, Tumor Cells, Cultured (PMID 26464283)

Compound: helioxanthin (MeSH C505802)
